Reduction of collagen crosslinking leads to Weak collagen matrix
Key event relationship 1638, AOP-Wiki
Upstream event: Reduction of collagen crosslinking
Downstream event: Weak collagen matrix

Part of:
- Inhibition of lysyl oxidase leading to enhanced chronic fish toxicity (AOP 242)